Data on one enzyme class from the literature (BRENDA) (part 8 of 28)
Reaction: An aryl dialkyl phosphate + H2O = dialkyl phosphate + an aryl alcohol

Metals and ions:
- architecture of active pocket of enzyme mPHP coordinates with two metal ions; Mycobacterium tuberculosis [Zhang 2019]
- at 37°C, 1 mM Mg2+ and Mn2+ have no stimulatory effect on activity; Homo sapiens [Samra 2010]
- contains a binuclear metal center with two metals interactively involved in catalysis and/or structural functions; Escherichia coli [Lai 1994]
- divalent cations are essential for activity; Flavobacterium sp. MTCC 2495 [Falahati-Pour 2016]
- enzyme Sb-PTE uses a binuclear metal center; Sphingobium sp. TCM1 [Bigley 2018]
- metal analysis of wild-type and recombinant enzymes, overview; Agrobacterium tumefaciens [Jackson 2006]
- no binding of Zn2+, Cl- and Ca2+ ions; Saccharolobus solfataricus [Elias 2008]
- no effect by Ca2+, Cr3+, Mg2+, Li+, and EDTA at 1 mM; Pseudomonas oleovorans [Chu 2006]
- requirement for divalent metal ions, the activity of recombinant His6-OPH decreases in the series: Co2+, Ni2+, Mn2+, Cu2+, Zn2+; Brevundimonas diminuta [Votchitseva 2006a]
- structure of the binuclear metal center in Sb-PTE with coordinating nitrogens from the four histidine ligands, overview; Sphingobium sp. TCM1 [Bigley 2019]
- the enzyme contains a binuclear metal centre with two divalent cations; Sphingobium fuliginis [Gudla 2019]
- the enzyme has a binuclear metal-centre. The activity depends on the presence of divalent metal cations, the highest activity is observed with Co2+. The binuclear centre is used to activate a bridging water molecule to a hydroxide ion and the substrate for nucleophilic attack by polarizing the phosphoryl-oxygen bond. The nucleophilic bridging hydroxide ion attacks the electrophilic centre (phosphorus or carbon) via a SN2 mechanism, forming transition states that bridge the two metals; Saccharolobus solfataricus [Del Giudice 2016]
- the enzyme is not affected by phosphotungstic acid/MgCl2; Homo sapiens [Bergmeier 2004]
- the my-hydroxo bridge between the metal ions initiates the hydrolytic reaction, roles of alpha- and beta-metal ions in catalysis, overview; Agrobacterium tumefaciens [Jackson 2008]
- Ca2+; synthetic construct, Homo sapiens [Renault 2010, Fairchild 2011]
- Ca2+ (2 mM used in assay conditions); Homo sapiens [Arulkumar 2017, Zargari 2016]
- Ca2+ (Asp269 and Glu53 participate in the ligation of catalytic Ca2+); Homo sapiens [Khersonsky 2006]
- Ca2+ (Ca2+ is required for catalytic activity and structural stability. Cd2+ or Zn2+ substitute for Ca2+, two Ca2+ binding sites); Homo sapiens, Oryctolagus cuniculus [Kuo 1995]
- Ca2+ (a calcium-associated enzyme); Bos taurus [Arslan 2012]
- Ca2+ (contains Ca2+); Homo sapiens [Hu 2009]
- Ca2+ (dependent on); Homo sapiens [Sinan 2006b, Yeung 2007, Kasprzak 2009, Camuzcuoglu 2009a, Abulimite 2015, Tripathy 2017, Kul 2017, Ponce-Ruiz 2017, Bajaj 2015, Yun 2017]
- Ca2+ (dependent on, Ca2+ is required for activity and is involved in the catalytic mechanism via coordinating residues Asp54, Asn168, Asn224, and Asp269, structure, overview); Homo sapiens [Yeung 2004]
- Ca2+ (dependent on, PON1 has a six-blade beta-propeller fold with two calcium ions in its central tunnel. The structural Ca2+ is completely embedded inside the protein, and the catalytic Ca2+ is located at the bottom of the active site cavity. PTE Ca2+ binding structure comparisons); Oryctolagus cuniculus [Zhang 2018a]
- Ca2+ (dependent on, catalytic Ca2+ ion); Oryctolagus cuniculus [Blaha-Nelson 2017]
- Ca2+ (essential activator of rat plasma enzyme, nonessential activator of liver microsomal enzyme); Rattus norvegicus [Gil 1994]
- Ca2+ (essential for maintaining enzyme activity); Rattus norvegicus [Rodrigo 1997]
- Ca2+ (involved in catalysis, active site structure, overview); Homo sapiens [Harel 2004]
- Ca2+ (is essential for activity and stability of PON1, modulates oligomeric state); Homo sapiens [Renault 2010]
- Ca2+ (optimal concentration is 2 mM); Rattus norvegicus [Rodrigo 1999]
- Ca2+ (required); Homo sapiens, Oryctolagus cuniculus [Gan 1991, Juretic 2006, Muacevic-Katanec 2007, Sirivarasai 2007, Renault 2006, Valiyaveettil 2011b, Aggarwal 2016]
- Ca2+ (required for activity); Homo sapiens [Kanamori-Kataoka 2009]
- Ca2+ (required for catalysis, bound at the active site, coordinating residues are E21 and D229); Loligo vulgaris [Blum 2006]
- Ca2+ (required for enzyme stability and activity); Homo sapiens [Barim 2009]
- Ca2+ (required for maximal activity); Rattus norvegicus [Gil 1993a]
- Ca2+ (required for the catalysis); Homo sapiens [Nguyen 2009, Gencer 2009, Ekinci 2009]
- Ca2+ (required, cannot be replaced by Mg2+, Ba2+, Cu2+, Ca2+, Mn2+, Co2+, Zn2+ or Hg2+); Homo sapiens [Gonzalo 1998]
- Ca2+ (requirement); Homo sapiens, Rattus norvegicus [Gonzalo 1998, Gil 1993a, Hernandez 1993]
- Ca2+ (stimulates); Platynota idaeusalis [Devorshak 2001]
- Ca2+ (the enzyme has two Ca2+ binding sites); Homo sapiens [Bizon 2018]
- Ca2+ (two calcium binding sites, the higher affinity site being essential for hydrolytic activity and its removal is irreversible, the lower affinity site being responsible for catalytic activity with reversible binding of Ca2+); Homo sapiens, Oryctolagus cuniculus [Kuo 1998]
- Ca2+ dependent on, PON1 has a six-blade beta-propeller fold with two calcium ions in its central tunnel. The structural Ca2+ is completely embedded inside the protein, and the catalytic Ca2+ is located at the bottom of the active site cavity. PTE Ca2+ binding structure comparisons; Oryctolagus cuniculus [Zhang 2018b]
- CaCl2 (added to optimized fluorescence assay); Homo sapiens [Soukharev 2004]
- Cd2+ (0.2 mM, more than 8fold increase in activity); Sulfolobus acidocaldarius [Porzio 2007]
- Cd2+ (2 microM, 180% of initial activity); Bos taurus [Dedeoglu 2014]
- Cd2+ (Ca2+ is required for catalytic activity and structural stability. Cd2+ or Zn2+ substitute for Ca2+); Homo sapiens, Oryctolagus cuniculus [Kuo 1995]
- Cd2+ (activates slightly); Brevundimonas diminuta [Aubert 2004]
- Cd2+ (catalytic activity is strictly depended on bivalent cations (Cd2+> Ni2+> Co2+> Mn2+> Zn2+)); Vulcanisaeta moutnovskia [Kallnik 2014]
- Cd2+ (the Mn2+-containing enzyme is about 30-fold more efficient with paraoxon as substrate and more stable than the Cd2+ counterpart, even though the Mn2+ affinity for the binuclear metal centre is apparently lower); Sulfolobus acidocaldarius [Porzio 2013]
- Co2+ (2 Zn2+ or Co2+ ions per subunit); Flavobacterium sp., Brevundimonas diminuta [Efremenko 2001]
- Co2+ (2.2 Co2+ per active site in the enzyme that is purified from recombinant Pseudomonas putida); Saccharolobus solfataricus [Ng 2010]
- Co2+ (Co-PTE has Zn2+ and Co2+ in equimolar amount, the later being located most likely in the labile beta-site. A single Co2+ in the active site already provides a significant enhancement of the catalytic efficiency compared to Zn-PTE); Brevundimonas diminuta [Carletti 2009]
- Co2+ (activates); Platynota idaeusalis, Escherichia coli K-12, Escherichia coli [Devorshak 2001, Cho 2004, Cho 2006]
- Co2+ (activates by 14.2% at 1 mM); Pseudomonas oleovorans [Chu 2006]
- Co2+ (activates the enzyme, the enzyme is a natively heterobinuclear iron-zinc metalloprotein, overview, Fe2+ is essential, but can be replaced by Co2+ in supplemented medium for growth of Escherichia coli cells recombinantly expressing the enzyme, Co2+ addition leads to higher activity compared to Fe2+); Agrobacterium tumefaciens [Jackson 2006]
- Co2+ (activates, preferred divalent metal ion by recombinant His6-OPH); Brevundimonas diminuta [Votchitseva 2006a]
- Co2+ (activates, required); Homo sapiens, Brevundimonas diminuta, Saccharolobus solfataricus [Lyagin 2016, Bigley 2015, Del Giudice 2016]
- Co2+ (activity is highest with Co2+ present in the active site); Geobacillus stearothermophilus [Hawwa 2009]
- Co2+ (binuclear metalloenzyme); Brevundimonas diminuta [Grimsley 2005]
- Co2+ (bound at the beta-site); Saccharolobus solfataricus [Elias 2008]
- Co2+ (catalytic activity is strictly depended on bivalent cations (Cd2+> Ni2+> Co2+> Mn2+> Zn2+)); Vulcanisaeta moutnovskia [Kallnik 2014]
- Co2+ (required); Flavobacterium sp. MTCC 2495, Saccharolobus solfataricus [Falahati-Pour 2016, Jacquet 2017]
- Co2+ (the Co2+ form of OPH is the most active of the metal-liganded enzyme forms); Brevundimonas diminuta [Reeves 2008]
- Co2+ (the enzyme depends on divalent metal ions with Co2+, Mg2+, and Ni2+ being the most effective); Saccharolobus solfataricus [Merone 2005]
- Co2+ (the enzyme possesses a bi-cobalt active site); Vulcanisaeta moutnovskia [Hiblot 2015]
- Cu2+ (activates); Brevundimonas diminuta [Votchitseva 2006a]
- Fe2+ (bound at the alpha-site); Saccharolobus solfataricus [Elias 2008]
- Fe2+ (the enzyme is a natively heterobinuclear iron-zinc metalloprotein, overview, Fe2+ is essential, but can be replaced by Co2+ in supplemented medium for growth of Escherichia coli cells recombinantly expressing the enzyme); Agrobacterium tumefaciens [Jackson 2006]
- Fe2+ (the enzyme is a natively heterobinuclear ironzinc metalloprotein, binding structure, overview); Agrobacterium tumefaciens [Jackson 2008]
- Fe2+ (trace); Brevundimonas diminuta [Carletti 2009]
- Mg2+ (the enzyme depends on divalent metal ions with Co2+, Mg2+, and Ni2+ being the most effective); Saccharolobus solfataricus [Merone 2005]
- Mn2+ (activates); Platynota idaeusalis, Brevundimonas diminuta, Escherichia coli [Devorshak 2001, Votchitseva 2006a, Hsu 2008]
- Mn2+ (catalytic activity is strictly depended on bivalent cations (Cd2+> Ni2+> Co2+> Mn2+> Zn2+)); Vulcanisaeta moutnovskia [Kallnik 2014]
- Mn2+ (the Mn2+-containing enzyme is about 30-fold more efficient with paraoxon as substrate and more stable than the Cd2+ counterpart, even though the Mn2+ affinity for the binuclear metal centre is apparently lower); Sulfolobus acidocaldarius [Porzio 2013]
- Mn2+ (the enzyme is activated with 0.025 mM Mn2+ at 37°C for 1 h); Homo sapiens [Hsu 2008]
- NaCl (B-type esterase has relatively higher paraoxonase activity and is stimulated to a greater degree by 1 M NaCl than the A allozyme); Homo sapiens [La Du 1993]
- NaCl (activation effects of NaCl on PON1 activity and serum arylesterase activity, kinetics, overview); Homo sapiens [Abulimite 2015]
- NaCl (added to optimized fluorescence assay); Homo sapiens [Soukharev 2004]
- NaCl (paraoxonase activity of the B type isozyme is considerably higher and stimulated more by 1 M NaCl than A-type paraoxonase); Homo sapiens [Smolen 1991]
- NaCl (salt-stimulated activity); Homo sapiens [Camuzcuoglu 2009b]
- Ni2+ (activates); Brevundimonas diminuta [Votchitseva 2006a]
- Ni2+ (activates by 23.5% at 1 mM); Pseudomonas oleovorans [Chu 2006]
- Ni2+ (catalytic activity is strictly depended on bivalent cations (Cd2+> Ni2+> Co2+> Mn2+> Zn2+)); Vulcanisaeta moutnovskia [Kallnik 2014]
- Ni2+ (the enzyme depends on divalent metal ions with Co2+, Mg2+, and Ni2+ being the most effective); Saccharolobus solfataricus [Merone 2005]
- Zn2+ (2 Zn2+ or Co2+ ions per subunit); Flavobacterium sp., Brevundimonas diminuta [Efremenko 2001]
- Zn2+ (Ca2+ is required for catalytic activity and structural stability. Cd2+ or Zn2+ substitute for Ca2+); Homo sapiens, Oryctolagus cuniculus [Kuo 1995]
- Zn2+ (activates); Brevundimonas diminuta [Votchitseva 2006a]
- Zn2+ (activates, required); Mycobacterium tuberculosis, Brevundimonas diminuta [Zhang 2019, Parthasarathy 2016]
- Zn2+ (catalytic activity is strictly depended on bivalent cations (Cd2+> Ni2+> Co2+> Mn2+> Zn2+)); Vulcanisaeta moutnovskia [Kallnik 2014]
- Zn2+ (recombinant Zn-PTE contains only Zn2+ whereas Co-PTE has Zn2+ and Co2+ in equimolar amount, the later being located most likely in the labile beta-site. 0.05 mM ZnCl2 has a modest stabilizing effect, as Zn-PTE and Co-PTE retain respectively 38% and 27% of their activity 2 min after dilution. There are neither additives nor synergistic effect of ZnCl2 and beta-lactoglobulin); Brevundimonas diminuta [Carletti 2009]
- Zn2+ (required); Brevundimonas diminuta, Sphingobium fuliginis, Oryctolagus cuniculus [Goldsmith 2016, Gudla 2019, Zhang 2018a]
- Zn2+ (required, a metalloenzyme, the active site contains two divalent metal ions essential for its catalytic activity and also 6 amino acids, including four histidine, one aspartic acid and one lysine); Brevundimonas diminuta [Farnoosh 2016]
- Zn2+ (the Zn2+ form of OPH is one of the most stable dimeric proteins ever identified); Brevundimonas diminuta [Reeves 2008]
- Zn2+ (the enzyme is a natively heterobinuclear iron-zinc metalloprotein, binding structure, overview); Agrobacterium tumefaciens [Jackson 2008]
- Zn2+ (the enzyme is a natively heterobinuclear iron-zinc metalloprotein, overview); Agrobacterium tumefaciens [Jackson 2006]
- Zn2+ (the enzyme is a zinc metalloenzyme); Brevundimonas diminuta [Aubert 2004]
- Zn2+ (the native enzyme contains two Zn2+ ions, and these metal ions can be substituted with Cd2+, Co2+, Ni2+, or Mn2+ without a loss of catalytic activity); Homo sapiens [Tsai 2010]
- Zn2+ required; Oryctolagus cuniculus [Zhang 2018b]

Enzyme: EC 3.1.8.1: aryldialkylphosphatase.

References:
[Gonzalo 1998] Gonzalo, M.C.; Gil, F.; Hernandez, A.F.; Rodrigo, L.; Villanueva, E.; Pla, A. Human liver paraoxonase (PON1): subcellular distribution and characterization (1998), J. Biochem. Mol. Toxicol., 12, 61-69.
[Gil 1993a] Gil, F.; Pla, A.; Gonzalvo, M.C.; Hernandez, A.F.; Villanueva, E. Rat liver paraoxonase: subcellular distribution and characterization (1993), Chem. Biol. Interact., 87, 149-154.
[Hernandez 1993] Hernandez, A.F.; Pla, A.; Valenzuela, A.; Gil, F.; Villanueva, E. Characterization of paraoxonase activity in pericardial fluid: usefulness as a marker of coronary disease (1993), Chem. Biol. Interact., 87, 173-177.
[Gan 1991] Gan, K.N.; Smolen, A.; Eckerson, H.W.; La Du, B.N. Purification of human serum paraoxonase/arylesterase. Evidence for one esterase catalyzing both activities (1991), Drug Metab. Dispos., 19, 100-106.
[Smolen 1991] Smolen, A.; Eckerson, H.W.; Gan, K.N.; Hailat, N.; La Du, B.N. Characteristics of the genetically determined allozymic forms of human serum paraoxonase/arylesterase (1991), Drug Metab. Dispos., 19, 107-112.
[Lai 1994] Lai, K.; Dave, K.I.; Wild, J.R. Bimetallic binding motifs in organophosphorus hydrolase are important for catalysis and structural organization (1994), J. Biol. Chem., 269, 16579-16584.
[Gil 1994] Gil, F.; Gonzalvo, M.C.; Hernandez, A.F.; Villanueva, E.; Antonio, P. Differences in the kinetic properties, effect of calcium and sensitivity to inhibitors of paraoxon hydrolase activity in rat plasma and microsomal fraction from rat liver (1994), Biochem. Pharmacol., 48, 1559-1568.
[La Du 1993] La Du, B.N.; Adkins, S.; Kuo, C.L.; Lipsig, D. Studies on human serum paraoxonase/arylesterase (1993), Chem. Biol. Interact., 87, 25-34.
[Efremenko 2001] Efremenko, E.N.; Sergeeva, V.S. Organophosphate hydrolase - an enzyme catalyzing degradation of phosphorus-containing toxins and pesticides (2001), Russ. Chem. Bull. (Translation of Izvestiya Akademii Nauk, Seriya Khimicheskaya), 50, 1826-1832.
[Rodrigo 1997] Rodrigo, L.; Gil, F.; Hernandez, A.F.; Marina, A.; Vazquez, J.; Pla, A. Purification and characterization of paraoxon hydrolase from rat liver (1997), Biochem. J., 321, 595-601.
[Rodrigo 1999] Rodrigo, L.; Gil, F.; Hernandez, A.F.; Pla, A. Identification of two rat liver proteins with paraoxonase activity: biochemical evidence for the identity of paraoxonase and arylesterase (1999), Chem. Biol. Interact., 119-120, 263-275.
[Kuo 1995] Kuo, C.L.; La Du, B.N. Comparison of purified human and rabbit serum paraoxonases (1995), Drug Metab. Dispos., 23, 935-944.
[Devorshak 2001] Devorshak, C.; Roe, R.M. Purification and characterization of a phosphoric triester hydrolase from the tufted apple bud moth, Platynota idaeusalis (Walker) (2001), J. Biochem. Mol. Toxicol., 15, 55-65.
[Kuo 1998] Kuo, C.L.; La Du, B.N. Calcium binding by human and rabbit serum paraoxonases. Structural stability and enzymic activity (1998), Drug Metab. Dispos., 26, 653-660.
[Soukharev 2004] Soukharev, S.; Hammond, D.J. A fluorogenic substrate for detection of organophosphatase activity (2004), Anal. Biochem., 327, 140-148.
[Cho 2004] Cho, C.M.; Mulchandani, A.; Chen, W. Altering the substrate specificity of organophosphorus hydrolase for enhanced hydrolysis of chlorpyrifos (2004), Appl. Environ. Microbiol., 70, 4681-4685.
[Grimsley 2005] Grimsley, J.K.; Calamini, B.; Wild, J.R.; Mesecar, A.D. Structural and mutational studies of organophosphorus hydrolase reveal a cryptic and functional allosteric-binding site (2005), Arch. Biochem. Biophys., 442, 169-179.
[Aubert 2004] Aubert, S.D.; Li, Y.; Raushel, F.M. Mechanism for the hydrolysis of organophosphates by the bacterial phosphotriesterase (2004), Biochemistry, 43, 5707-5715.
[Yeung 2004] Yeung, D.T.; Josse, D.; Nicholson, J.D.; Khanal, A.; McAndrew, C.W.; Bahnson, B.J.; Lenz, D.E.; Cerasoli, D.M. Structure/function analyses of human serum paraoxonase (HuPON1) mutants designed from a DFPase-like homology model (2004), Biochim. Biophys. Acta, 1702, 67-77.
[Bergmeier 2004] Bergmeier, C.; Siekmeier, R.; Gross, W. Distribution spectrum of paraoxonase activity in HDL fractions (2004), Clin. Chem., 50, 2309-2315.
[Khersonsky 2006] Khersonsky, O.; Tawfik, D.S. The histidine 115-histidine 134 dyad mediates the lactonase activity of mammalian serum paraoxonases (2006), J. Biol. Chem., 281, 7649-7656.
[Harel 2004] Harel, M.; Aharoni, A.; Gaidukov, L.; Brumshtein, B.; Khersonsky, O.; Meged, R.; Dvir, H.; Ravelli, R.B.G.; McCarthy, A.; Toker, L.; Silman, I.; Sussman, J.L.; Tawfik, D.S. Structure and evolution of the serum paraoxonase family of detoxifying and anti-atherosclerotic enzymes (2004), Nat. Struct. Mol. Biol., 11, 412-419.
[Cho 2006] Cho, C.M.H.; Mulchandani, A.; Chen, W. Functional analysis of organophosphorus hydrolase variants with high degradation activity towards organophosphate pesticides (2006), Protein Eng. Des. Sel., 19, 99-105.
[Juretic 2006] Juretic, D.; Motejlkova, A.; Kunovi?, B.; Reki?, B.; Flegar-Mestri?, Z.; Vuji?, L.; Mesi?, R.; Lukac-Bajalo, J.; Simeon-Rudolf, V. Paraoxonase/arylesterase in serum of patients with type II diabetes mellitus (2006), Acta Pharm., 56, 59-68.
[Muacevic-Katanec 2007] Muacevic-Katanec, D.; Bradamante, V.; Poljicanin, T.; Reiner, Z.; Babic, Z.; Simeon-Rudolf, V.; Katanec, D. Clinical study on the effect of simvastatin on paraoxonase activity (2007), Arzneimittelforschung, 57, 647-653.
[Jackson 2006] Jackson, C.J.; Carr, P.D.; Kim, H.K.; Liu, J.W.; Herrald, P.; Mitic, N.; Schenk, G.; Smith, C.A.; Ollis, D.L. Anomalous scattering analysis of Agrobacterium radiobacter phosphotriesterase: the prominent role of iron in the heterobinuclear active site (2006), Biochem. J., 397, 501-508.
[Votchitseva 2006a] Votchitseva, Y.A.; Efremenko, E.N.; Aliev, T.K.; Varfolomeyev, S.D. Properties of hexahistidine-tagged organophosphate hydrolase (2006), Biochemistry (Moscow), 71, 167-172.
[Sinan 2006b] Sinan, S.; Kockar, F.; Arslan, O. Novel purification strategy for human PON1 and inhibition of the activity by cephalosporin and aminoglikozide derived antibiotics (2006), Biochimie, 88, 565-574.
[Sirivarasai 2007] Sirivarasai, J.; Kaojarern, S.; Yoovathaworn, K.; Sura, T. Paraoxonase (PON1) polymorphism and activity as the determinants of sensitivity to organophosphates in human subjects (2007), Chem. Biol. Interact., 168, 184-192.
[Merone 2005] Merone, L.; Mandrich, L.; Rossi, M.; Manco, G. A thermostable phosphotriesterase from the archaeon Sulfolobus solfataricus: cloning, overexpression and properties (2005), Extremophiles, 9, 297-305.
[Yeung 2007] Yeung, D.T.; Smith, J.R.; Sweeney, R.E.; Lenz, D.E.; Cerasoli, D.M. Direct detection of stereospecific soman hydrolysis by wild-type human serum paraoxonase (2007), FEBS J., 274, 1183-1191.
[Blum 2006] Blum, M.M.; Loehr, F.; Richardt, A.; Rueterjans, H.; Chen, J.C. Binding of a designed substrate analogue to diisopropyl fluorophosphatase: implications for the phosphotriesterase mechanism (2006), J. Am. Chem. Soc., 128, 12750-12757.
[Renault 2006] Renault, F.; Chabriere, E.; Andrieu, J.; Dublet, B.; Masson, P.; Rochu, D. Tandem purification of two HDL-associated partner proteins in human plasma, paraoxonase (PON1) and phosphate binding protein (HPBP) using hydroxyapatite chromatography (2006), J. Chromatogr. B, 836, 15-21.
[Jackson 2008] Jackson, C.J.; Foo, J.L.; Kim, H.K.; Carr, P.D.; Liu, J.W.; Salem, G.; Ollis, D.L. In crystallo capture of a Michaelis complex and product-binding modes of a bacterial phosphotriesterase (2008), J. Mol. Biol., 375, 1189-1196.
[Chu 2006] Chu, X.Y.; Wu, N.F.; Deng, M.J.; Tian, J.; Yao, B.; Fan, Y.L. Expression of organophosphorus hydrolase OPHC2 in Pichia pastoris: purification and characterization (2006), Protein Expr. Purif., 49, 9-14.
[Kanamori-Kataoka 2009] Kanamori-Kataoka, M.; Seto, Y. Paraoxonase activity against nerve gases measured by capillary electrophoresis and characterization of human serum paraoxonase (PON1) polymorphism in the coding region (Q192R) (2009), Anal. Biochem., 385, 94-100.
[Barim 2009] Barim, A.O.; Aydin, S.; Colak, R.; Dag, E.; Deniz, O.; Sahin, I. Ghrelin, paraoxonase and arylesterase levels in depressive patients before and after citalopram treatment (2009), Clin. Biochem., 42, 1076-1081.
[Kasprzak 2009] Kasprzak, M.; Iskra, M.; Majewski, W.; Wielkoszynski, T. Arylesterase and paraoxonase activity of paraoxonase (PON1) affected by ischemia in the plasma of patients with arterial occlusion of the lower limbs (2009), Clin. Biochem., 42, 50-56.
[Camuzcuoglu 2009a] Camuzcuoglu, H.; Arioz, D.T.; Toy, H.; Kurt, S.; Celik, H.; Erel, O. Serum paraoxonase and arylesterase activities in patients with epithelial ovarian cancer (2009), Gynecol. Oncol., 112, 481-485.
[Elias 2008] Elias, M.; Dupuy, J.; Merone, L.; Mandrich, L.; Porzio, E.; Moniot, S.; Rochu, D.; Lecomte, C.; Rossi, M.; Masson, P.; Manco, G.; Chabriere, E. Structural basis for natural lactonase and promiscuous phosphotriesterase activities (2008), J. Mol. Biol., 379, 1017-1028.
[Reeves 2008] Reeves, T.E.; Wales, M.E.; Grimsley, J.K.; Li, P.; Cerasoli, D.M.; Wild, J.R. Balancing the stability and the catalytic specificities of OP hydrolases with enhanced V-agent activities (2008), Protein Eng. Des. Sel., 21, 405-412.
[Hu 2009] Hu, X.; Jiang, X.; Lenz, D.E.; Cerasoli, D.M.; Wallqvist, A. In silico analyses of substrate interactions with human serum paraoxonase 1 (2009), Proteins, 75, 486-498.
[Hsu 2008] Hsu, Y.T.; Su, C.Y.; Du, H.C.; Jao, S.C.; Li, W.S. Evaluation of organophosphorus chemicals-degrading enzymes: a comparison of Escherichia coli and human cytosolic aminopeptidase P (2008), Chem. Biodivers., 5, 1401-1411.
[Nguyen 2009] Nguyen, S.D.; Hung, N.D.; Cheon-Ho, P.; Ree, K.M.; Dai-Eun, S. Oxidative inactivation of lactonase activity of purified human paraoxonase 1 (PON1) (2009), Biochim. Biophys. Acta, 1790, 155-160.
[Samra 2010] Samra, Z.Q.; Shabir, S.; Rehmat, Z.; Zaman, M.; Nazir, A.; Dar, N.; Athar, M.A. Synthesis of cholesterol-conjugated magnetic nanoparticles for purification of human paraoxonase 1 (2010), Appl. Biochem. Biotechnol., 162, 671-686.
[Hawwa 2009] Hawwa, R.; Aikens, J.; Turner, R.J.; Santarsiero, B.D.; Mesecar, A.D. Structural basis for thermostability revealed through the identification and characterization of a highly thermostable phosphotriesterase-like lactonase from Geobacillus stearothermophilus (2009), Arch. Biochem. Biophys., 488, 109-120.
[Gencer 2009] Gencer, N.; Arslan, O. Purification human PON1Q192 and PON1R192 isoenzymes by hydrophobic interaction chromatography and investigation of the inhibition by metals (2009), J. Chromatogr. B, 877, 134-140.
[Renault 2010] Renault, F.; Carus, T.; Clery-Barraud, C.; Elias, M.; Chabriere, E.; Masson, P.; Rochu, D. Integrative analytical approach by capillary electrophoresis and kinetics under high pressure optimized for deciphering intrinsic and extrinsic cofactors that modulate activity and stability of human paraoxonase (PON1) (2010), J. Chromatogr. B, 878, 1346-1355.
[Ekinci 2009] Ekinci, D.; Beydemir, S. Effect of some analgesics on paraoxonase-1 purified from human serum (2009), J. Enzyme Inhib. Med. Chem., 24, 1034-1039.
[Carletti 2009] Carletti, E.; Jacquamet, L.; Loiodice, M.; Rochu, D.; Masson, P.; Nachon, F. Update on biochemical properties of recombinant Pseudomonas diminuta phosphotriesterase (2009), J. Enzyme Inhib. Med. Chem., 24, 1045-1055.
[Fairchild 2011] Fairchild, S.Z.; Peterson, M.W.; Hamza, A.; Zhan, C.G.; Cerasoli, D.M.; Chang, W.E. Computational characterization of how the VX nerve agent binds human serum paraoxonase 1 (2011), J. Mol. Model., 17, 97-109.
[Camuzcuoglu 2009b] Camuzcuoglu, H.; Toy, H.; Cakir, H.; Celik, H.; Erel, O. Decreased paraoxonase and arylesterase activities in the pathogenesis of future atherosclerotic heart disease in women with gestational diabetes mellitus (2009), J. Womens Health (Larchmt), 18, 1435-1439.
[Tsai 2010] Tsai, P.C.; Bigley, A.; Li, Y.; Ghanem, E.; Cadieux, C.L.; Kasten, S.A.; Reeves, T.E.; Cerasoli, D.M.; Raushel, F.M. Stereoselective hydrolysis of organophosphate nerve agents by the bacterial phosphotriesterase (2010), Biochemistry, 49, 7978-7987.
[Arslan 2012] Arslan, M.; Gencer, N.; Arslan, O.; Guler, O.O. In vitro efficacy of some cattle drugs on bovine serum paraoxonase 1 (PON1) activity (2012), J. Enzyme Inhib. Med. Chem., 27, 72272-9.
[Valiyaveettil 2011b] Valiyaveettil, M.; Alamneh, Y.; Biggemann, L.; Soojhawon, I.; Farag, H.A.; Agrawal, P.; Doctor, B.P.; Nambiar, M.P. In vitro efficacy of paraoxonase 1 from multiple sources against various organophosphates (2011), Toxicol. In Vitro, 25, 905-913.
[Ng 2010] Ng, F.S.; Wright, D.M.; Seah, S.Y. Characterization of a phosphotriesterase-like lactonase from Sulfolobus solfataricus and its immobilization for disruption of quorum sensing (2010), Appl. Environ. Microbiol., 77, 1181-1186.
[Porzio 2007] Porzio, E.; Merone, L.; Mandrich, L.; Rossi, M.; Manco, G. A new phosphotriesterase from Sulfolobus acidocaldarius and its comparison with the homologue from Sulfolobus solfataricus (2007), Biochimie, 89, 625-636.
[Porzio 2013] Porzio, E.; Di, Gennaro, S.; Palma, A.; Manco, G. Mn2+ modulates the kinetic properties of an archaeal member of the PLL family (2013), Chem. Biol. Interact., 203, 251-256.
[Dedeoglu 2014] Dedeoglu, N.; Arslan, M.; Erzengin, M. Purification of Holstein bull semen paraoxonase 1 (PON1) by hydrophobic interaction chromatography and investigation of its inhibition kinetics by heavy metals (2014), Biol. Trace Elem. Res., 158, 29-35.
[Kallnik 2014] Kallnik, V.; Bunescu, A.; Sayer, C.; Bräsen, C.; Wohlgemuth, R.; Littlechild, J.; Siebers, B. Characterization of a phosphotriesterase-like lactonase from the hyperthermoacidophilic crenarchaeon Vulcanisaeta moutnovskia (2014), J. Biotechnol., 190, 11-17.
[Hiblot 2015] Hiblot, J.; Bzdrenga, J.; Champion, C.; Chabriere, E.; Elias, M. Crystal structure of VmoLac, a tentative quorum quenching lactonase from the extremophilic crenarchaeon Vulcanisaeta moutnovskia (2015), Sci. Rep., 5, 8372.
[Abulimite 2015] Abulimite, Z.; Mu, X.; Xiao, S.; Liu, M.; Li, Q.; Chen, G. New chemiluminescent substrates of paraoxonase 1 with improved specificity synthesis and properties (2015), Appl. Biochem. Biotechnol., 176, 301-316 .
[Tripathy 2017] Tripathy, R.K.; Aggarwal, G.; Bajaj, P.; Kathuria, D.; Bharatam, P.V.; Pande, A.H. Towards understanding the catalytic mechanism of human paraoxonase 1 experimental and in silico mutagenesis studies (2017), Appl. Biochem. Biotechnol., 182, 1642-1662 .
[Lyagin 2016] Lyagin, I.V.; Andrianova, M.S.; Efremenko, E.N. Extensive hydrolysis of phosphonates as unexpected behaviour of the known His6-organophosphorus hydrolase (2016), Appl. Microbiol. Biotechnol., 100, 5829-5838 .
[Goldsmith 2016] Goldsmith, M.; Eckstein, S.; Ashani, Y.; Greisen, P.; Leader, H.; Sussman, J.L.; Aggarwal, N.; Ovchinnikov, S.; Tawfik, D.S.; Baker, D.; Thiermann, H.; Worek, F. Catalytic efficiencies of directly evolved phosphotriesterase variants with structurally different organophosphorus compounds in vitro (2016), Arch. Toxicol., 90, 2711-2724 .
[Zhang 2019] Zhang, L.; Wang, H.; Liu, X.; Zhou, W.; Rao, Z. The crystal structure of the phosphotriesterase from M. tuberculosis, another member of phosphotriesterase-like lactonase family (2019), Biochem. Biophys. Res. Commun., 510, 224-229 .
[Kul 2017] Kul, A.; Uzkeser, H.; Ozturk, N. Paraoxonase and arylesterase levels in Behcets disease and their relations with the disease activity (2017), Biochem. Genet., 55, 335-344 .
[Bigley 2015] Bigley, A.N.; Mabanglo, M.F.; Harvey, S.P.; Raushel, F.M. Variants of phosphotriesterase for the enhanced detoxification of the chemical warfare agent VR (2015), Biochemistry, 54, 5502-5512 .
[Bigley 2018] Bigley, A.N.; Narindoshvili, T.; Xiang, D.F.; Raushel, F.M. Multiple reaction products from the hydrolysis of chiral and prochiral organophosphate substrates by the phosphotriesterase from Sphingobium sp. TCM1 (2018), Biochemistry, 57, 1842-1846 .
[Bigley 2019] Bigley, A.N.; Xiang, D.F.; Narindoshvili, T.; Burgert, C.W.; Hengge, A.C.; Raushel, F.M. Transition State Analysis of the Reaction Catalyzed by the Phosphotriesterase from Sphingobium sp. TCM1 (2019), Biochemistry, 58, 1246-1259 .
[Falahati-Pour 2016] Falahati-Pour, S.K.; Lotfi, A.S.; Ahmadian, G.; Baghizadeh, A.; Behroozi, R.; Haghighi, F. High-level extracellular secretion of organophosphorous hydrolase of Flavobacterium sp. in Escherichia coli BL21(DE3)pLysS (2016), Biotechnol. Appl. Biochem., 63, 870-876 .
[Del Giudice 2016] Del Giudice, I.; Coppolecchia, R.; Merone, L.; Porzio, E.; Carusone, T.M.; Mandrich, L.; Worek, F.; Manco, G. An efficient thermostable organophosphate hydrolase and its application in pesticide decontamination (2016), Biotechnol. Bioeng., 113, 724-734 .
[Ponce-Ruiz 2017] Ponce-Ruiz, N.; Murillo-Gonzalez, F.E.; Rojas-Garcia, A.E.; Mackness, M.; Bernal-Hernandez, Y.Y.; Barron-Vivanco, B.S.; Gonzalez-Arias, C.A.; Medina-Diaz, I.M. Transcriptional regulation of human paraoxonase 1 by nuclear receptors (2017), Chem. Biol. Interact., 268, 77-84 .
[Arulkumar 2017] Arulkumar, M.; Vijayan, R.; Penislusshiyan, S.; Sathishkumar, P.; Angayarkanni, J.; Palvannan, T. Alteration of paraoxonase, arylesterase and lactonase activities in people around fluoride endemic area of Tamil Nadu, India (2017), Clin. Chim. Acta, 471, 206-215 .
[Bizon 2018] Bizon, A.; Milnerowicz, H. The effect of divalent metal chelators and cadmium on serum phosphotriesterase, lactonase and arylesterase activities of paraoxonase 1 (2018), Environ. Toxicol. Pharmacol., 58, 77-83 .
[Zargari 2016] Zargari, M.; Sharafeddin, F.; Mahrooz, A.; Alizadeh, A.; Masoumi, P. The common variant Q192R at the paraoxonase 1 (PON1) gene and its activity are responsible for a portion of the altered antioxidant status in type 2 diabetes (2016), Exp. Biol. Med., 241, 1489-1496 .
[Gudla 2019] Gudla, R.; Konduru, G.V.; Adimurty, N.H.; Siddavattam, D. Organophosphate hydrolase interacts with Ton components and is targeted to the membrane only in the presence of the ExbB/ExbD complex (2019), FEBS Lett., 593, 581-593 .
[Blaha-Nelson 2017] Blaha-Nelson, D.; Krueger, D.M.; Szeler, K.; Ben-David, M.; Kamerlin, S.C. Active site hydrophobicity and the convergent evolution of paraoxonase activity in structurally divergent enzymes the case of serum paraoxonase 1 (2017), J. Am. Chem. Soc., 139, 1155-1167 .
[Parthasarathy 2016] Parthasarathy, S.; Parapatla, H.; Nandavaram, A.; Palmer, T.; Siddavattam, D. Organophosphate hydrolase is a lipoprotein and interacts with Pi-specific transport system to facilitate growth of Brevundimonas diminuta using OP insecticide as source of Phosphate (2016), J. Biol. Chem., 291, 7774-7785 .
[Farnoosh 2016] Farnoosh, G.; Khajeh, K.; Latifi, A.M.; Aghamollaei, H. Engineering and introduction of de novo disulphide bridges in organophosphorus hydrolase enzyme for thermostability improvement (2016), J. Biosci., 41, 577-588 .
[Zhang 2018a] Zhang, H.; Yang, L.; Ma, Y.Y.; Zhu, C.; Lin, S.; Liao, R.Z. Theoretical studies on catalysis mechanisms of serum paraoxonase 1 and phosphotriesterase diisopropyl fluorophosphatase suggest the alteration of substrate preference from paraoxonase to DFP (2018), Molecules, 23, 1660.
[Aggarwal 2016] Aggarwal, G.; Prajapati, R.; Tripathy, R.K.; Bajaj, P.; Iyengar, A.R.; Sangamwar, A.T.; Pande, A.H. Toward understanding the catalytic mechanism of human paraoxonase 1 site-specific mutagenesis at position 192 (2016), PLoS ONE, 11, e0147999 .
[Bajaj 2015] Bajaj, P.; Tripathy, R.K.; Aggarwal, G.; Pande, A.H. Expression and purification of biologically active recombinant human paraoxonase 1 from inclusion bodies of Escherichia coli (2015), Protein Expr. Purif., 115, 95-101 .
[Yun 2017] Yun, H.; Yu, J.; Kim, S.; Lee, N.; Lee, J.; Lee, S.; Kim, N.D.; Yu, C.; Rho, J. Expression and purification of biologically active recombinant human paraoxonase 1 from a Drosophila S2 stable cell line (2017), Protein Expr. Purif., 131, 34-41 .
[Jacquet 2017] Jacquet, P.; Hiblot, J.; Daude, D.; Bergonzi, C.; Gotthard, G.; Armstrong, N.; Chabriere, E.; Elias, M. Rational engineering of a native hyperthermostable lactonase into a broad spectrum phosphotriesterase (2017), Sci. Rep., 7, 16745 .
[Zhang 2018b] Zhang, H.; Yang, L.; Ma, Y.Y.; Zhu, C.; Lin, S.; Liao, R.Z. Theoretical studies on catalysis mechanisms of serum paraoxonase 1 and phosphotriesterase diisopropyl fluorophosphatase suggest the alteration of substrate preference from paraoxonase to DFP (2018), Molecules, 23, E1660 .